RABGEF1P1 (Homo sapiens): relations recorded in Comparative Toxicogenomics Database

RABGEF1P1 is affected by Lactic Acid [PMID 30851411]; aflatoxin B1 [PMID 30157460]; leflunomide [PMID 28988120]; valproic acid [PMID 29154799].